Menaquinone biosynthesis in Teredinibacter turnerae (strain ATCC 39867 / T7901)

Class: Quinol/quinone metabolism

Sub-pathway: menaquinol from 1,4-dihydroxy-2-naphthoate
Step 2 of 2: Ubiquinone/menaquinone biosynthesis C-methyltransferase UbiE, gene ubiE (TERTU_3595), UniProt C5BRL2, EC 2.1.1.163, 2.1.1.201
  a 2-demethylmenaquinol + S-adenosyl-L-methionine = a menaquinol + S-adenosyl-L-homocysteine + H(+) [RHEA:42640]
  a 2-methoxy-6-(all-trans-polyprenyl)benzene-1,4-diol + S-adenosyl-L-methionine = a 5-methoxy-2-methyl-3-(all-trans-polyprenyl)benzene-1,4-diol + S-adenosyl-L-homocysteine + H(+) [RHEA:28286]
  Function: Methyltransferase required for the conversion of demethylmenaquinol (DMKH2) to menaquinol (MKH2) and the conversion of 2-polyprenyl-6-methoxy-1,4-benzoquinol (DDMQH2) to 2-polyprenyl-3-methyl-6-methoxy-1,4-benzoquinol (DMQH2).
  Evidence for the pathway: by sequence model
